# ARF3, Arf family GTPase ARF3 (Saccharomyces cerevisiae S288c)

Lipid-related gene in the LIPID MAPS Proteome Database (LMP007119). Gene ID 854261. UniProt P40994.

Synonyms: ARL2
Function: GTP-binding protein involved in protein trafficking; may modulate vesicle budding and uncoating within the Golgi apparatus.
Similarity: Belongs to the small GTPase superfamily. Arf family
Similarity: Belongs to the small GTPase superfamily. Arf family. {ECO:0000305}.
Subcellular Location: Golgi apparatus.
Subunit: Interacts with RUD3
Subunit: Interacts with RUD3. {ECO:0000269 PubMed:15504911}.
GO function: GTP binding (IEA); GTPase activity (ISS); enzyme regulator activity (IMP); mRNA binding (IDA)
GO process: GTP catabolic process (ISS); actin cortical patch localization (IMP); actin filament bundle assembly (IGI); cellular bud site selection (IMP); endocytosis (IMP); intracellular protein transport (ISS); invasive filamentous growth (IMP); positive regulation of phosphatidylinositol biosynthetic process (IMP); regulation of catalytic activity (IMP); small GTPase mediated signal transduction (IEA)
GO component: Golgi apparatus (IEA); cellular bud neck (IDA); cellular bud tip (IDA)
Domains: P-loop containing nucleoside triphosphate hydrolase; Small GTP-binding protein domain; Small GTPase superfamily, ARF type; Small GTPase superfamily, ARF/SAR type